Organisms with evidence: Pseudomonas putida
Source: MetaCyc
The source copy stores no step order; order and directions below are inferred from shared metabolites.

Reactions in order:
1. NAD+ + L-carnitine <=> 3-dehydrocarnitine + NADH + H+ (EC 1.1.1.108)
   enzyme: L-carnitine dehydrogenase, gene not recorded (protein L-carnitine dehydrogenase subunit)
   enzyme: L-carnitine dehydrogenase, gene not recorded (protein L-carnitine dehydrogenase subunit); cofactors: NAD+; inhibited by Co2+, Cu2+, Mn2+, Li+, Hg2+, p-chloromercuribenzoate, Ni2+, Ca2+, Zn2+, Ag+
   enzyme: L-carnitine dehydrogenase, gene not recorded (protein L-carnitine dehydrogenase subunit); activated by L-carnitine (allosteric); inhibited by Hg2+, CTAB, trimethylamine, D-carnitine (competitive), Cu2+, Zn2+, Pb2+
   enzyme: L-carnitine dehydrogenase [Pseudomonas putida], encoded by PP0302
2. acetyl-CoA + 3-dehydrocarnitine => betainyl-CoA + acetoacetate (EC 2.3.1.M85)
   enzyme: 3-dehydrocarnitine cleavage enzyme, gene not recorded
3. betainyl-CoA + H2O => glycine betaine + coenzyme A + H+ (EC 3.1.2.M6)
   enzyme: betainyl-CoA thioesterase, gene not recorded

Genes (1): PP0302

The pathway described above is: L-carnitine degradation III

Identifier: PWY-3602
Pathway class: L-Carnitine Degradation
Part of: gamma-butyrobetaine degradation II
Linked pathways: L-carnitine -> γ-butyrobetaine + 2-oxoglutarate + oxygen => L-carnitine + succinate + CO2
Expected taxonomic range: Pseudomonadota
Key reactions: L-carnitine dehydrogenase
